A KEGG ortholog group

Functional classification
* KEGG Orthology (KO) > Brite Hierarchies > Protein families: metabolism > Glycosyltransferases
* Glycosyltransferases > Polysaccharide > Bacterial polysaccharide (excluding LPS)

The ortholog described above: glycosyltransferase EpsH
KEGG ortholog K19425
Symbol: epsH
EC: 2.4.-.-

Genes in model organisms
* Bacillus subtilis subsp. subtilis 168: epsH

Cross-references
* COG: COG0463
* CAZy: GT2
